RHEA:45872: 15-hydroxypentadecanoyl-CoA + 2 malonyl-CoA + 2 H(+) = 4-hydroxy-6-(14-hydroxytetradecyl)-pyran-2-one + 2 CO2 + 3 CoA

Participants:
- 15-hydroxypentadecanoyl-CoA [15-hydroxypentadecanoyl-CoA(4−)]: CHEBI:84205; formula C36H60N7O18P3S, charge -4; SMILES CC(C)(COP(=O)([O-])OP(=O)([O-])OC[C@H]1O[C@@H](n2cnc3c(N)ncnc32)[C@H](O)[C@@H]1OP(=O)([O-])[O-])[C@@H](O)C(=O)NCCC(=O)NCCSC(=O)CCCCCCCCCCCCCCO
- 2 x malonyl-CoA [malonyl-CoA(5−)]: CHEBI:57384; formula C24H33N7O19P3S, charge -5; SMILES CC(C)(COP(=O)([O-])OP(=O)([O-])OC[C@H]1O[C@@H](n2cnc3c(N)ncnc32)[C@H](O)[C@@H]1OP(=O)([O-])[O-])[C@@H](O)C(=O)NCCC(=O)NCCSC(=O)CC(=O)[O-]
- 2 x H(+) [hydron]: CHEBI:15378; formula H, charge 1; SMILES [H+]
- 4-hydroxy-6-(14-hydroxytetradecyl)-pyran-2-one: CHEBI:85481; formula C19H32O4, charge 0; SMILES O=c1cc(O)cc(CCCCCCCCCCCCCCO)o1
- 2 x CO2 [carbon dioxide]: CHEBI:16526; formula CO2, charge 0; SMILES O=C=O
- 3 x CoA [coenzyme A(4−)]: CHEBI:57287; formula C21H32N7O16P3S, charge -4; SMILES CC(C)(COP(=O)([O-])OP(=O)([O-])OC[C@H]1O[C@@H](n2cnc3c(N)ncnc32)[C@H](O)[C@@H]1OP(=O)([O-])[O-])[C@@H](O)C(=O)NCCC(=O)NCCS
Reaction SMILES (left to right): CC(C)(COP(=O)([O-])OP(=O)([O-])OC[C@H]1O[C@@H](N2C=NC3=C2N=CN=C3N)[C@H](O)[C@@H]1OP(=O)([O-])[O-])[C@@H](O)C(=O)NCCC(=O)NCCSC(=O)CCCCCCCCCCCCCCO.CC(C)(COP(=O)([O-])OP(=O)([O-])OC[C@H]1O[C@@H](N2C=NC3=C2N=CN=C3N)[C@H](O)[C@@H]1OP(=O)([O-])[O-])[C@@H](O)C(=O)NCCC(=O)NCCSC(=O)CC(=O)[O-].CC(C)(COP(=O)([O-])OP(=O)([O-])OC[C@H]1O[C@@H](N2C=NC3=C2N=CN=C3N)[C@H](O)[C@@H]1OP(=O)([O-])[O-])[C@@H](O)C(=O)NCCC(=O)NCCSC(=O)CC(=O)[O-].[H+].[H+]>>O=C1C=C(O)C=C(CCCCCCCCCCCCCCO)O1.O=C=O.O=C=O.CC(C)(COP(=O)([O-])OP(=O)([O-])OC[C@H]1O[C@@H](N2C=NC3=C2N=CN=C3N)[C@H](O)[C@@H]1OP(=O)([O-])[O-])[C@@H](O)C(=O)NCCC(=O)NCCS.CC(C)(COP(=O)([O-])OP(=O)([O-])OC[C@H]1O[C@@H](N2C=NC3=C2N=CN=C3N)[C@H](O)[C@@H]1OP(=O)([O-])[O-])[C@@H](O)C(=O)NCCC(=O)NCCS.CC(C)(COP(=O)([O-])OP(=O)([O-])OC[C@H]1O[C@@H](N2C=NC3=C2N=CN=C3N)[C@H](O)[C@@H]1OP(=O)([O-])[O-])[C@@H](O)C(=O)NCCC(=O)NCCS
Status: approved, chemically balanced.

Enzymes curated in Swiss-Prot (1 proteins, 1 organisms):
- Mycobacterium tuberculosis (strain ATCC 25618 / H37Rv): pks18, Alpha-pyrone synthesis polyketide synthase-like Pks18 (P9WPF1; physiological direction left-to-right; experimental; PMID:15984864)

Literature: PMID:15984864
